GPR75
Organism: Homo sapiens
Protein name: Probable G protein-coupled receptor 75

Ligands in cell-cell communication lists:
- CCL5 (C-C motif chemokine 5): listed by Baccin 2019 (via LIANA), CellPhoneDB (via LIANA), CellPhoneDB v5, CellTalkDB, Cellinker (via LIANA), ConnectomeDB2025, EMBRACE (via LIANA), Guide to Pharmacology (via LIANA), ICELLNET v2, LIANA consensus, LRdb, NicheNet v1, NicheNet v2, OmniPath ligrecextra, Ramilowski 2015, connectomeDB2020, iTALK; Signaling by Chemokines; ligand-receptor; secreted ligand; literature supported; stimulation; cytokine; PMID 29772059, 17001303